Heterotrimeric GTP-binding protein coupled receptor signaling pathway (through_G_alpha_s,_cholera_toxin,_adenylate_cyclase_and_cAMP) ( GPCR signaling (cholera toxin) ) (part 13 of 13)
Source: INOH, through Pathway Commons. Organism: Homo sapiens.
These relations were computed from reaction records, so a cited paper may support only one of the underlying steps. Where INOH names a whole class, such as kinases, every member is listed, tested or not.

Relations between its molecules:
Found in complexes with one another: GRM7, INHA [PMID 14734786].
Found in complexes with one another: GRM7, INHBA [PMID 14734786].
Found in complexes with one another: GRM7, INHBB [PMID 14734786].
Found in complexes with one another: GRM7, INHBC [PMID 14734786].
Found in complexes with one another: GRM7, INHBE [PMID 14734786].
Found in complexes with one another: GRM7, INS [PMID 14734786].
Found in complexes with one another: GRM7, JAG1 [PMID 14734786].
Found in complexes with one another: GRM7, JAG2 [PMID 14734786].
Found in complexes with one another: GRM7, KITLG [PMID 14734786].
Found in complexes with one another: GRM7, KNG1 [PMID 14734786].
Found in complexes with one another: GRM7, LEP [PMID 14734786].
Found in complexes with one another: GRM7, LHB [PMID 14734786].
Found in complexes with one another: GRM7, LIF [PMID 14734786].
Found in complexes with one another: GRM7, LTA [PMID 14734786].
Found in complexes with one another: GRM7, MLN [PMID 14734786].
Found in complexes with one another: GRM7, MSTN [PMID 14734786].
Found in complexes with one another: GRM7, NDP [PMID 14734786].
Found in complexes with one another: GRM7, NGF [PMID 14734786].
Found in complexes with one another: GRM7, NODAL [PMID 14734786].
Found in complexes with one another: GRM7, NPPA [PMID 14734786].
Found in complexes with one another: GRM7, NPY [PMID 14734786].
Found in complexes with one another: GRM7, NRG1 [PMID 14734786].
Found in complexes with one another: GRM7, NRG2 [PMID 14734786].
Found in complexes with one another: GRM7, NRG3 [PMID 14734786].
Found in complexes with one another: GRM7, NRG4 [PMID 14734786].
Found in complexes with one another: GRM7, NTF3 [PMID 14734786].
Found in complexes with one another: GRM7, NTF4 [PMID 14734786].
Found in complexes with one another: GRM7, OXT [PMID 14734786].
Found in complexes with one another: GRM7, PDGFA [PMID 14734786].
Found in complexes with one another: GRM7, PDGFB [PMID 14734786].
Found in complexes with one another: GRM7, POMC [PMID 14734786].
Found in complexes with one another: GRM7, PPY [PMID 14734786].
Found in complexes with one another: GRM7, PRL [PMID 14734786].
Found in complexes with one another: GRM7, PRLH [PMID 14734786].
Found in complexes with one another: GRM7, PYY [PMID 14734786].
Found in complexes with one another: GRM7, SCT [PMID 14734786].
Found in complexes with one another: GRM7, SHH [PMID 14734786].
Found in complexes with one another: GRM7, SST [PMID 14734786].
Found in complexes with one another: GRM7, TAC1 [PMID 14734786].
Found in complexes with one another: GRM7, TAC3 [PMID 14734786].
Found in complexes with one another: GRM7, TGFA [PMID 14734786].
Found in complexes with one another: GRM7, TGFB1 [PMID 14734786].
Found in complexes with one another: GRM7, TGFB2 [PMID 14734786].
Found in complexes with one another: GRM7, TGFB3 [PMID 14734786].
Found in complexes with one another: GRM7, THPO [PMID 14734786].
Found in complexes with one another: GRM7, TNF [PMID 14734786].
Found in complexes with one another: GRM7, TNFSF10 [PMID 14734786].
Found in complexes with one another: GRM7, TRH [PMID 14734786].
Found in complexes with one another: GRM7, TSHB [PMID 14734786].
Found in complexes with one another: GRM7, TXLNA [PMID 14734786].
Found in complexes with one another: GRM7, VEGFA [PMID 14734786].
Found in complexes with one another: GRM7, VEGFB [PMID 14734786].
Found in complexes with one another: GRM7, VEGFC [PMID 14734786].
Found in complexes with one another: GRM7, VEGFD [PMID 14734786].
Found in complexes with one another: GRM7, VIP [PMID 14734786].
Found in complexes with one another: GRM7, WNT1 [PMID 14734786].
Found in complexes with one another: GRM7, WNT10A [PMID 14734786].
Found in complexes with one another: GRM7, WNT10B [PMID 14734786].
Found in complexes with one another: GRM7, WNT11 [PMID 14734786].
Found in complexes with one another: GRM7, WNT16 [PMID 14734786].
Found in complexes with one another: GRM7, WNT2 [PMID 14734786].
Found in complexes with one another: GRM7, WNT2B [PMID 14734786].
Found in complexes with one another: GRM7, WNT3 [PMID 14734786].
Found in complexes with one another: GRM7, WNT3A [PMID 14734786].
Found in complexes with one another: GRM7, WNT4 [PMID 14734786].
Found in complexes with one another: GRM7, WNT5A [PMID 14734786].
Found in complexes with one another: GRM7, WNT5B [PMID 14734786].
Found in complexes with one another: GRM7, WNT6 [PMID 14734786].
Found in complexes with one another: GRM7, WNT7A [PMID 14734786].
Found in complexes with one another: GRM7, WNT7B [PMID 14734786].
Found in complexes with one another: GRM7, WNT8A [PMID 14734786].
Found in complexes with one another: GRM7, WNT8B [PMID 14734786].
Found in complexes with one another: GRM7, WNT9A [PMID 14734786].
Found in complexes with one another: GRM7, WNT9B [PMID 14734786].
Found in complexes with one another: GNAS, GNB3, GNGT2, GRM8 [PMID 14734786].
Found in complexes with one another: GNB5, GRM8 [PMID 14734786].
Found in complexes with one another: AGT, GRM8 [PMID 14734786].
Found in complexes with one another: AREG, GRM8 [PMID 14734786].
Found in complexes with one another: AVP, GRM8 [PMID 14734786].
Found in complexes with one another: BDNF, GRM8 [PMID 14734786].
Found in complexes with one another: BMP10, GRM8 [PMID 14734786].
Found in complexes with one another: BMP15, GRM8 [PMID 14734786].
Found in complexes with one another: BMP2, GRM8 [PMID 14734786].
Found in complexes with one another: BMP3, GRM8 [PMID 14734786].
Found in complexes with one another: BMP4, GRM8 [PMID 14734786].
Found in complexes with one another: BMP5, GRM8 [PMID 14734786].
Found in complexes with one another: BMP6, GRM8 [PMID 14734786].
Found in complexes with one another: BMP7, GRM8 [PMID 14734786].
Found in complexes with one another: BMP8B, GRM8 [PMID 14734786].
Found in complexes with one another: BTC, GRM8 [PMID 14734786].
Found in complexes with one another: CALCA, GRM8 [PMID 14734786].
Found in complexes with one another: CALCB, GRM8 [PMID 14734786].
Found in complexes with one another: CCK, GRM8 [PMID 14734786].
Found in complexes with one another: CD40LG, GRM8 [PMID 14734786].
Found in complexes with one another: CD80, GRM8 [PMID 14734786].
Found in complexes with one another: CD86, GRM8 [PMID 14734786].
Found in complexes with one another: CGA, GRM8 [PMID 14734786].
Found in complexes with one another: CRH, GRM8 [PMID 14734786].
Found in complexes with one another: CSF2, GRM8 [PMID 14734786].
Found in complexes with one another: CSF3, GRM8 [PMID 14734786].
Found in complexes with one another: CXCL8, GRM8 [PMID 14734786].
Found in complexes with one another: DBI, GRM8 [PMID 14734786].
Found in complexes with one another: DHH, GRM8 [PMID 14734786].
Found in complexes with one another: DLL1, GRM8 [PMID 14734786].
Found in complexes with one another: DLL3, GRM8 [PMID 14734786].
Found in complexes with one another: DLL4, GRM8 [PMID 14734786].
Found in complexes with one another: EDN1, GRM8 [PMID 14734786].
Found in complexes with one another: EDN2, GRM8 [PMID 14734786].
Found in complexes with one another: EDN3, GRM8 [PMID 14734786].
Found in complexes with one another: EGF, GRM8 [PMID 14734786].
Found in complexes with one another: EPO, GRM8 [PMID 14734786].
Found in complexes with one another: EREG, GRM8 [PMID 14734786].
Found in complexes with one another: FASLG, GRM8 [PMID 14734786].
Found in complexes with one another: FGF1, GRM8 [PMID 14734786].
Found in complexes with one another: FGF10, GRM8 [PMID 14734786].
Found in complexes with one another: FGF11, GRM8 [PMID 14734786].
Found in complexes with one another: FGF13, GRM8 [PMID 14734786].
Found in complexes with one another: FGF14, GRM8 [PMID 14734786].
Found in complexes with one another: FGF16, GRM8 [PMID 14734786].
Found in complexes with one another: FGF17, GRM8 [PMID 14734786].
Found in complexes with one another: FGF18, GRM8 [PMID 14734786].
Found in complexes with one another: FGF19, GRM8 [PMID 14734786].
Found in complexes with one another: FGF2, GRM8 [PMID 14734786].
Found in complexes with one another: FGF20, GRM8 [PMID 14734786].
Found in complexes with one another: FGF21, GRM8 [PMID 14734786].
Found in complexes with one another: FGF22, GRM8 [PMID 14734786].
Found in complexes with one another: FGF23, GRM8 [PMID 14734786].
Found in complexes with one another: FGF3, GRM8 [PMID 14734786].
Found in complexes with one another: FGF4, GRM8 [PMID 14734786].
Found in complexes with one another: FGF5, GRM8 [PMID 14734786].
Found in complexes with one another: FGF6, GRM8 [PMID 14734786].
Found in complexes with one another: FGF7, GRM8 [PMID 14734786].
Found in complexes with one another: FGF8, GRM8 [PMID 14734786].
Found in complexes with one another: FGF9, GRM8 [PMID 14734786].
Found in complexes with one another: FSHB, GRM8 [PMID 14734786].
Found in complexes with one another: GAL, GRM8 [PMID 14734786].
Found in complexes with one another: GAST, GRM8 [PMID 14734786].
Found in complexes with one another: GCG, GRM8 [PMID 14734786].
Found in complexes with one another: GDF10, GRM8 [PMID 14734786].
Found in complexes with one another: GDF11, GRM8 [PMID 14734786].
Found in complexes with one another: GDF2, GRM8 [PMID 14734786].
Found in complexes with one another: GDF3, GRM8 [PMID 14734786].
Found in complexes with one another: GDF5, GRM8 [PMID 14734786].
Found in complexes with one another: GDF6, GRM8 [PMID 14734786].
Found in complexes with one another: GDF7, GRM8 [PMID 14734786].
Found in complexes with one another: GDF9, GRM8 [PMID 14734786].
Found in complexes with one another: GDNF, GRM8 [PMID 14734786].
Found in complexes with one another: GH1, GRM8 [PMID 14734786].
Found in complexes with one another: GHRH, GRM8 [PMID 14734786].
Found in complexes with one another: GIP, GRM8 [PMID 14734786].
Found in complexes with one another: GNRH1, GRM8 [PMID 14734786].
Found in complexes with one another: GRM8, GRP [PMID 14734786].
Found in complexes with one another: GRM8, HBEGF [PMID 14734786].
Found in complexes with one another: GRM8, HGF [PMID 14734786].
Found in complexes with one another: GRM8, IFNA1 [PMID 14734786].
Found in complexes with one another: GRM8, IFNA10 [PMID 14734786].
Found in complexes with one another: GRM8, IFNA13 [PMID 14734786].
Found in complexes with one another: GRM8, IFNA14 [PMID 14734786].
Found in complexes with one another: GRM8, IFNA16 [PMID 14734786].
Found in complexes with one another: GRM8, IFNA17 [PMID 14734786].
Found in complexes with one another: GRM8, IFNA2 [PMID 14734786].
Found in complexes with one another: GRM8, IFNA21 [PMID 14734786].
Found in complexes with one another: GRM8, IFNA4 [PMID 14734786].
Found in complexes with one another: GRM8, IFNA5 [PMID 14734786].
Found in complexes with one another: GRM8, IFNA6 [PMID 14734786].
Found in complexes with one another: GRM8, IFNA7 [PMID 14734786].
Found in complexes with one another: GRM8, IFNA8 [PMID 14734786].
Found in complexes with one another: GRM8, IFNB1 [PMID 14734786].
Found in complexes with one another: GRM8, IFNG [PMID 14734786].
Found in complexes with one another: GRM8, IFNW1 [PMID 14734786].
Found in complexes with one another: GRM8, IGF1 [PMID 14734786].
Found in complexes with one another: GRM8, IGF2 [PMID 14734786].
Found in complexes with one another: GRM8, IHH [PMID 14734786].
Found in complexes with one another: GRM8, IL10 [PMID 14734786].
Found in complexes with one another: GRM8, IL11 [PMID 14734786].
Found in complexes with one another: GRM8, IL12A [PMID 14734786].
Found in complexes with one another: GRM8, IL12B [PMID 14734786].
Found in complexes with one another: GRM8, IL13 [PMID 14734786].
Found in complexes with one another: GRM8, IL15 [PMID 14734786].
Found in complexes with one another: GRM8, IL16 [PMID 14734786].
Found in complexes with one another: GRM8, IL17A [PMID 14734786].
Found in complexes with one another: GRM8, IL18 [PMID 14734786].
Found in complexes with one another: GRM8, IL1A [PMID 14734786].
Found in complexes with one another: GRM8, IL1B [PMID 14734786].
Found in complexes with one another: GRM8, IL3 [PMID 14734786].
Found in complexes with one another: GRM8, IL4 [PMID 14734786].
Found in complexes with one another: GRM8, IL5 [PMID 14734786].
Found in complexes with one another: GRM8, IL6 [PMID 14734786].
Found in complexes with one another: GRM8, IL7 [PMID 14734786].
Found in complexes with one another: GRM8, IL9 [PMID 14734786].
Found in complexes with one another: GRM8, INHA [PMID 14734786].
Found in complexes with one another: GRM8, INHBA [PMID 14734786].
Found in complexes with one another: GRM8, INHBB [PMID 14734786].
Found in complexes with one another: GRM8, INHBC [PMID 14734786].
Found in complexes with one another: GRM8, INHBE [PMID 14734786].
Found in complexes with one another: GRM8, INS [PMID 14734786].
Found in complexes with one another: GRM8, JAG1 [PMID 14734786].
Found in complexes with one another: GRM8, JAG2 [PMID 14734786].
Found in complexes with one another: GRM8, KITLG [PMID 14734786].
Found in complexes with one another: GRM8, KNG1 [PMID 14734786].
Found in complexes with one another: GRM8, LEP [PMID 14734786].
Found in complexes with one another: GRM8, LHB [PMID 14734786].
Found in complexes with one another: GRM8, LIF [PMID 14734786].
Found in complexes with one another: GRM8, LTA [PMID 14734786].
Found in complexes with one another: GRM8, MLN [PMID 14734786].
Found in complexes with one another: GRM8, MSTN [PMID 14734786].
Found in complexes with one another: GRM8, NDP [PMID 14734786].
Found in complexes with one another: GRM8, NGF [PMID 14734786].
Found in complexes with one another: GRM8, NODAL [PMID 14734786].
Found in complexes with one another: GRM8, NPPA [PMID 14734786].
Found in complexes with one another: GRM8, NPY [PMID 14734786].
Found in complexes with one another: GRM8, NRG1 [PMID 14734786].
Found in complexes with one another: GRM8, NRG2 [PMID 14734786].
Found in complexes with one another: GRM8, NRG3 [PMID 14734786].
Found in complexes with one another: GRM8, NRG4 [PMID 14734786].
Found in complexes with one another: GRM8, NTF3 [PMID 14734786].
Found in complexes with one another: GRM8, NTF4 [PMID 14734786].
Found in complexes with one another: GRM8, OXT [PMID 14734786].
Found in complexes with one another: GRM8, PDGFA [PMID 14734786].
Found in complexes with one another: GRM8, PDGFB [PMID 14734786].
Found in complexes with one another: GRM8, POMC [PMID 14734786].
Found in complexes with one another: GRM8, PPY [PMID 14734786].
Found in complexes with one another: GRM8, PRL [PMID 14734786].
Found in complexes with one another: GRM8, PRLH [PMID 14734786].
Found in complexes with one another: GRM8, PYY [PMID 14734786].
Found in complexes with one another: GRM8, SCT [PMID 14734786].
Found in complexes with one another: GRM8, SHH [PMID 14734786].
Found in complexes with one another: GRM8, SST [PMID 14734786].
Found in complexes with one another: GRM8, TAC1 [PMID 14734786].
Found in complexes with one another: GRM8, TAC3 [PMID 14734786].
Found in complexes with one another: GRM8, TGFA [PMID 14734786].
Found in complexes with one another: GRM8, TGFB1 [PMID 14734786].
Found in complexes with one another: GRM8, TGFB2 [PMID 14734786].
Found in complexes with one another: GRM8, TGFB3 [PMID 14734786].
Found in complexes with one another: GRM8, THPO [PMID 14734786].
Found in complexes with one another: GRM8, TNF [PMID 14734786].
Found in complexes with one another: GRM8, TNFSF10 [PMID 14734786].
Found in complexes with one another: GRM8, TRH [PMID 14734786].
Found in complexes with one another: GRM8, TSHB [PMID 14734786].
Found in complexes with one another: GRM8, TXLNA [PMID 14734786].
Found in complexes with one another: GRM8, VEGFA [PMID 14734786].
Found in complexes with one another: GRM8, VEGFB [PMID 14734786].
Found in complexes with one another: GRM8, VEGFC [PMID 14734786].
Found in complexes with one another: GRM8, VEGFD [PMID 14734786].
Found in complexes with one another: GRM8, VIP [PMID 14734786].
Found in complexes with one another: GRM8, WNT1 [PMID 14734786].
Found in complexes with one another: GRM8, WNT10A [PMID 14734786].
Found in complexes with one another: GRM8, WNT10B [PMID 14734786].
Found in complexes with one another: GRM8, WNT11 [PMID 14734786].
Found in complexes with one another: GRM8, WNT16 [PMID 14734786].
Found in complexes with one another: GRM8, WNT2 [PMID 14734786].
Found in complexes with one another: GRM8, WNT2B [PMID 14734786].
Found in complexes with one another: GRM8, WNT3 [PMID 14734786].
Found in complexes with one another: GRM8, WNT3A [PMID 14734786].
Found in complexes with one another: GRM8, WNT4 [PMID 14734786].
Found in complexes with one another: GRM8, WNT5A [PMID 14734786].
Found in complexes with one another: GRM8, WNT5B [PMID 14734786].
Found in complexes with one another: GRM8, WNT6 [PMID 14734786].
Found in complexes with one another: GRM8, WNT7A [PMID 14734786].
Found in complexes with one another: GRM8, WNT7B [PMID 14734786].
Found in complexes with one another: GRM8, WNT8A [PMID 14734786].
Found in complexes with one another: GRM8, WNT8B [PMID 14734786].
Found in complexes with one another: GRM8, WNT9A [PMID 14734786].
Found in complexes with one another: GRM8, WNT9B [PMID 14734786].
Found in complexes with one another: GNAS, GNB3, GNGT2, SMO [PMID 14734786].
Found in complexes with one another: GNB5, SMO [PMID 14734786].
Found in complexes with one another: AGT, SMO [PMID 14734786].
Found in complexes with one another: AREG, SMO [PMID 14734786].
Found in complexes with one another: AVP, SMO [PMID 14734786].
Found in complexes with one another: BDNF, SMO [PMID 14734786].
Found in complexes with one another: BMP10, SMO [PMID 14734786].
Found in complexes with one another: BMP15, SMO [PMID 14734786].
Found in complexes with one another: BMP2, SMO [PMID 14734786].
Found in complexes with one another: BMP3, SMO [PMID 14734786].
Found in complexes with one another: BMP4, SMO [PMID 14734786].
Found in complexes with one another: BMP5, SMO [PMID 14734786].
Found in complexes with one another: BMP6, SMO [PMID 14734786].
Found in complexes with one another: BMP7, SMO [PMID 14734786].
Found in complexes with one another: BMP8B, SMO [PMID 14734786].
Found in complexes with one another: BTC, SMO [PMID 14734786].
Found in complexes with one another: CALCA, SMO [PMID 14734786].
Found in complexes with one another: CALCB, SMO [PMID 14734786].
Found in complexes with one another: CCK, SMO [PMID 14734786].
Found in complexes with one another: CD40LG, SMO [PMID 14734786].
Found in complexes with one another: CD80, SMO [PMID 14734786].
Found in complexes with one another: CD86, SMO [PMID 14734786].
Found in complexes with one another: CGA, SMO [PMID 14734786].
Found in complexes with one another: CRH, SMO [PMID 14734786].
Found in complexes with one another: CSF2, SMO [PMID 14734786].
Found in complexes with one another: CSF3, SMO [PMID 14734786].
Found in complexes with one another: CXCL8, SMO [PMID 14734786].
Found in complexes with one another: DBI, SMO [PMID 14734786].
Found in complexes with one another: DHH, SMO [PMID 14734786].
Found in complexes with one another: DLL1, SMO [PMID 14734786].
Found in complexes with one another: DLL3, SMO [PMID 14734786].
Found in complexes with one another: DLL4, SMO [PMID 14734786].
Found in complexes with one another: EDN1, SMO [PMID 14734786].
Found in complexes with one another: EDN2, SMO [PMID 14734786].
Found in complexes with one another: EDN3, SMO [PMID 14734786].
Found in complexes with one another: EGF, SMO [PMID 14734786].
Found in complexes with one another: EPO, SMO [PMID 14734786].
Found in complexes with one another: EREG, SMO [PMID 14734786].
Found in complexes with one another: FASLG, SMO [PMID 14734786].
Found in complexes with one another: FGF1, SMO [PMID 14734786].
Found in complexes with one another: FGF10, SMO [PMID 14734786].
Found in complexes with one another: FGF11, SMO [PMID 14734786].
Found in complexes with one another: FGF13, SMO [PMID 14734786].
Found in complexes with one another: FGF14, SMO [PMID 14734786].
Found in complexes with one another: FGF16, SMO [PMID 14734786].
Found in complexes with one another: FGF17, SMO [PMID 14734786].
Found in complexes with one another: FGF18, SMO [PMID 14734786].
Found in complexes with one another: FGF19, SMO [PMID 14734786].
Found in complexes with one another: FGF2, SMO [PMID 14734786].
Found in complexes with one another: FGF20, SMO [PMID 14734786].
Found in complexes with one another: FGF21, SMO [PMID 14734786].
Found in complexes with one another: FGF22, SMO [PMID 14734786].
Found in complexes with one another: FGF23, SMO [PMID 14734786].
Found in complexes with one another: FGF3, SMO [PMID 14734786].
Found in complexes with one another: FGF4, SMO [PMID 14734786].
Found in complexes with one another: FGF5, SMO [PMID 14734786].
Found in complexes with one another: FGF6, SMO [PMID 14734786].
Found in complexes with one another: FGF7, SMO [PMID 14734786].
Found in complexes with one another: FGF8, SMO [PMID 14734786].
Found in complexes with one another: FGF9, SMO [PMID 14734786].
Found in complexes with one another: FSHB, SMO [PMID 14734786].
Found in complexes with one another: GAL, SMO [PMID 14734786].
Found in complexes with one another: GAST, SMO [PMID 14734786].
Found in complexes with one another: GCG, SMO [PMID 14734786].
Found in complexes with one another: GDF10, SMO [PMID 14734786].
Found in complexes with one another: GDF11, SMO [PMID 14734786].
Found in complexes with one another: GDF2, SMO [PMID 14734786].
Found in complexes with one another: GDF3, SMO [PMID 14734786].
Found in complexes with one another: GDF5, SMO [PMID 14734786].
Found in complexes with one another: GDF6, SMO [PMID 14734786].
Found in complexes with one another: GDF7, SMO [PMID 14734786].
Found in complexes with one another: GDF9, SMO [PMID 14734786].
Found in complexes with one another: GDNF, SMO [PMID 14734786].
Found in complexes with one another: GH1, SMO [PMID 14734786].
Found in complexes with one another: GHRH, SMO [PMID 14734786].
Found in complexes with one another: GIP, SMO [PMID 14734786].
Found in complexes with one another: GNRH1, SMO [PMID 14734786].
Found in complexes with one another: GRP, SMO [PMID 14734786].
Found in complexes with one another: HBEGF, SMO [PMID 14734786].
Found in complexes with one another: HGF, SMO [PMID 14734786].
Found in complexes with one another: IFNA1, SMO [PMID 14734786].
Found in complexes with one another: IFNA10, SMO [PMID 14734786].
Found in complexes with one another: IFNA13, SMO [PMID 14734786].
Found in complexes with one another: IFNA14, SMO [PMID 14734786].
Found in complexes with one another: IFNA16, SMO [PMID 14734786].
Found in complexes with one another: IFNA17, SMO [PMID 14734786].
Found in complexes with one another: IFNA2, SMO [PMID 14734786].
Found in complexes with one another: IFNA21, SMO [PMID 14734786].
Found in complexes with one another: IFNA4, SMO [PMID 14734786].
Found in complexes with one another: IFNA5, SMO [PMID 14734786].
Found in complexes with one another: IFNA6, SMO [PMID 14734786].
Found in complexes with one another: IFNA7, SMO [PMID 14734786].
Found in complexes with one another: IFNA8, SMO [PMID 14734786].
Found in complexes with one another: IFNB1, SMO [PMID 14734786].
Found in complexes with one another: IFNG, SMO [PMID 14734786].
Found in complexes with one another: IFNW1, SMO [PMID 14734786].
Found in complexes with one another: IGF1, SMO [PMID 14734786].
Found in complexes with one another: IGF2, SMO [PMID 14734786].
Found in complexes with one another: IHH, SMO [PMID 14734786].
Found in complexes with one another: IL10, SMO [PMID 14734786].
Found in complexes with one another: IL11, SMO [PMID 14734786].
Found in complexes with one another: IL12A, SMO [PMID 14734786].
Found in complexes with one another: IL12B, SMO [PMID 14734786].
Found in complexes with one another: IL13, SMO [PMID 14734786].
Found in complexes with one another: IL15, SMO [PMID 14734786].
Found in complexes with one another: IL16, SMO [PMID 14734786].
Found in complexes with one another: IL17A, SMO [PMID 14734786].
Found in complexes with one another: IL18, SMO [PMID 14734786].
Found in complexes with one another: IL1A, SMO [PMID 14734786].
Found in complexes with one another: IL1B, SMO [PMID 14734786].
Found in complexes with one another: IL3, SMO [PMID 14734786].
Found in complexes with one another: IL4, SMO [PMID 14734786].
Found in complexes with one another: IL5, SMO [PMID 14734786].
Found in complexes with one another: IL6, SMO [PMID 14734786].
Found in complexes with one another: IL7, SMO [PMID 14734786].
Found in complexes with one another: IL9, SMO [PMID 14734786].
Found in complexes with one another: INHA, SMO [PMID 14734786].
Found in complexes with one another: INHBA, SMO [PMID 14734786].
Found in complexes with one another: INHBB, SMO [PMID 14734786].
Found in complexes with one another: INHBC, SMO [PMID 14734786].
Found in complexes with one another: INHBE, SMO [PMID 14734786].
Found in complexes with one another: INS, SMO [PMID 14734786].
Found in complexes with one another: JAG1, SMO [PMID 14734786].
Found in complexes with one another: JAG2, SMO [PMID 14734786].
Found in complexes with one another: KITLG, SMO [PMID 14734786].
Found in complexes with one another: KNG1, SMO [PMID 14734786].
Found in complexes with one another: LEP, SMO [PMID 14734786].
Found in complexes with one another: LHB, SMO [PMID 14734786].
Found in complexes with one another: LIF, SMO [PMID 14734786].
Found in complexes with one another: LTA, SMO [PMID 14734786].
Found in complexes with one another: MLN, SMO [PMID 14734786].
Found in complexes with one another: MSTN, SMO [PMID 14734786].
Found in complexes with one another: NDP, SMO [PMID 14734786].
Found in complexes with one another: NGF, SMO [PMID 14734786].
Found in complexes with one another: NODAL, SMO [PMID 14734786].
Found in complexes with one another: NPPA, SMO [PMID 14734786].
Found in complexes with one another: NPY, SMO [PMID 14734786].
Found in complexes with one another: NRG1, SMO [PMID 14734786].
Found in complexes with one another: NRG2, SMO [PMID 14734786].
Found in complexes with one another: NRG3, SMO [PMID 14734786].
Found in complexes with one another: NRG4, SMO [PMID 14734786].
Found in complexes with one another: NTF3, SMO [PMID 14734786].
Found in complexes with one another: NTF4, SMO [PMID 14734786].
Found in complexes with one another: OXT, SMO [PMID 14734786].
Found in complexes with one another: PDGFA, SMO [PMID 14734786].
Found in complexes with one another: PDGFB, SMO [PMID 14734786].
Found in complexes with one another: POMC, SMO [PMID 14734786].
Found in complexes with one another: PPY, SMO [PMID 14734786].
Found in complexes with one another: PRL, SMO [PMID 14734786].
Found in complexes with one another: PRLH, SMO [PMID 14734786].
Found in complexes with one another: PYY, SMO [PMID 14734786].
Found in complexes with one another: SCT, SMO [PMID 14734786].
Found in complexes with one another: SHH, SMO [PMID 14734786].
Found in complexes with one another: SMO, SST [PMID 14734786].
Found in complexes with one another: SMO, TAC1 [PMID 14734786].
Found in complexes with one another: SMO, TAC3 [PMID 14734786].
Found in complexes with one another: SMO, TGFA [PMID 14734786].
Found in complexes with one another: SMO, TGFB1 [PMID 14734786].
Found in complexes with one another: SMO, TGFB2 [PMID 14734786].
Found in complexes with one another: SMO, TGFB3 [PMID 14734786].
Found in complexes with one another: SMO, THPO [PMID 14734786].
Found in complexes with one another: SMO, TNF [PMID 14734786].
Found in complexes with one another: SMO, TNFSF10 [PMID 14734786].
Found in complexes with one another: SMO, TRH [PMID 14734786].
Found in complexes with one another: SMO, TSHB [PMID 14734786].
Found in complexes with one another: SMO, TXLNA [PMID 14734786].
Found in complexes with one another: SMO, VEGFA [PMID 14734786].
Found in complexes with one another: SMO, VEGFB [PMID 14734786].
Found in complexes with one another: SMO, VEGFC [PMID 14734786].
Found in complexes with one another: SMO, VEGFD [PMID 14734786].
Found in complexes with one another: SMO, VIP [PMID 14734786].
Found in complexes with one another: SMO, WNT1 [PMID 14734786].
Found in complexes with one another: SMO, WNT10A [PMID 14734786].
Found in complexes with one another: SMO, WNT10B [PMID 14734786].
Found in complexes with one another: SMO, WNT11 [PMID 14734786].
Found in complexes with one another: SMO, WNT16 [PMID 14734786].
Found in complexes with one another: SMO, WNT2 [PMID 14734786].
Found in complexes with one another: SMO, WNT2B [PMID 14734786].
Found in complexes with one another: SMO, WNT3 [PMID 14734786].
Found in complexes with one another: SMO, WNT3A [PMID 14734786].
Found in complexes with one another: SMO, WNT4 [PMID 14734786].
Found in complexes with one another: SMO, WNT5A [PMID 14734786].
Found in complexes with one another: SMO, WNT5B [PMID 14734786].
Found in complexes with one another: SMO, WNT6 [PMID 14734786].
Found in complexes with one another: SMO, WNT7A [PMID 14734786].
Found in complexes with one another: SMO, WNT7B [PMID 14734786].
Found in complexes with one another: SMO, WNT8A [PMID 14734786].
Found in complexes with one another: SMO, WNT8B [PMID 14734786].
Found in complexes with one another: SMO, WNT9A [PMID 14734786].
Found in complexes with one another: SMO, WNT9B [PMID 14734786].